Kctd5 (MGI:MGI:1916509)
GO-CAM causal activity model. Organism: Mus musculus.

Annotated activities:
- Kctd5 has protein-containing complex binding [sequence orthology: PMID 23209302]